Pathway: L-isoleucine biosynthesis
Organism: Serratia proteamaculans (strain 568)

Class: Amino-acid biosynthesis

Sub-pathway: L-isoleucine from 2-oxobutanoate
Step 2 of 4: Ketol-acid reductoisomerase (NADP(+)), gene ilvC (Spro_4751), UniProt A8GL54, EC 1.1.1.86
  (2R)-2,3-dihydroxy-3-methylbutanoate + NADP(+) = (2S)-2-acetolactate + NADPH + H(+) [RHEA:22068]
  (2R,3R)-2,3-dihydroxy-3-methylpentanoate + NADP(+) = (S)-2-ethyl-2-hydroxy-3-oxobutanoate + NADPH + H(+) [RHEA:13493]
  Cofactors: Mg(2+)
  Function: Involved in the biosynthesis of branched-chain amino acids (BCAA). Catalyzes an alkyl-migration followed by a ketol-acid reduction of (S)-2-acetolactate (S2AL) to yield (R)-2,3-dihydroxy-isovalerate. In the isomerase reaction, S2AL is rearranged via a Mg-dependent methyl migration to produce 3-hydroxy-3-methyl-2-ketobutyrate (HMKB). In the reductase reaction, this 2-ketoacid undergoes a metal-dependent reduction by NADPH to yield (R)-2,3-dihydroxy-isovalerate.
  Evidence for the pathway: by sequence model
Step 3 of 4: Dihydroxy-acid dehydratase, gene ilvD (Spro_4757), UniProt A8GL60, EC 4.2.1.9
  (2R)-2,3-dihydroxy-3-methylbutanoate => 3-methyl-2-oxobutanoate + H2O [RHEA:24809]
  (2R,3R)-2,3-dihydroxy-3-methylpentanoate => (S)-3-methyl-2-oxopentanoate + H2O [RHEA:27694]
  Cofactors: [2Fe-2S] cluster, Mg(2+)
  Evidence for the pathway: by sequence model
